Pathway figure: Metabolism and the circadian clock converge
Paper: Coupling Circadian Rhythms of Metabolism and Chromatin Remodeling. Selma Masri, et al. Diabetes Obes Metab. ;17(0 1):17-22. PMC4732882, F1
Candidate Homo sapiens genes, from OCR of the figure and alias matching: CLOCK, SIRT1, BMAL1, NAMPT
Candidate Mus musculus genes, from OCR of the figure and alias matching: Clock, Sirt1, ac, Bmal1, Nampt

Caption: Metabolism and the circadian clock converge. A paradigm example is represented by the role of SIRT1 and other sirtuins in clock regulation. The circadian machinery controls a large fraction of the genome through the transcriptional regulation of CCGs. One of the CCGs is the gene encoding the protein NAMPT, the rate-limiting enzyme in the NAD+-salvage pathway. Cyclic transcriptional control of the Nampt gene results in the cyclic synthesis of NAD+, which in turn is consumed rhythmically by enzymes, such as SIRT1 whose deacetylase activity is consequently cyclic. One of the non-histone targets is the enzyme AceCS1, which contributes to the synthesis of Acetyl-CoA. AceCS1 is acetylated at one residue, Lys661, and its cyclic deacetylation by SIRT1 activates the enzyme, resulting in cyclic synthesis of Acetyl-CoA and thereby oscillating availability of acetyl groups required for global acetylation.
